# myeloproliferative disorder

Organism: Mus musculus
Source: PhosphoSitePlus disease-associated sites

Proteins with increased modification (1):
- Mpl (Mpl proto-oncogene, thrombopoietin receptor): Y616-p increased (constitutive phosphorylation of this site in Mpl W515K/L mutant); PMID 19996410
